A biochemical reaction

Equation
UDP-glucose + Isoflavone <=> UDP + Isoflavone 7-O-beta-D-glucoside

Compounds
* UDP (C00015, C9H14N2O12P2)
* UDP-glucose (C00029, C15H24N2O17P2)
* Isoflavone (C00799, C15H10O2)
* Isoflavone 7-O-beta-D-glucoside (C04074, C21H20O8)

Substrate-product pairs
* UDP / UDP-glucose (RC00005)

Name of this reaction: UDP-glucose:isoflavone 7-O-beta-D-glucosyltransferase
KEGG reaction R07332

Enzymes
* isoflavone 7-O-glucosyltransferase (EC 2.4.1.170)

Cross-references
* RHEA: 56347
